Glucocorticoid biosynthesis in Homo sapiens
Subsystem of Human-GEM, a genome-scale metabolic model of Homo sapiens. It holds 11 reactions and 8 genes.

reaction | equation | compartment | EC | gene rule | PMID
Pregnenolone:NAD+ 3-oxidoreductase | NAD+ + pregnenolone => H+ + NADH + pregn-5-ene-3,20-dione | cytosol | 1.1.1.145 | HSD3B1 or HSD3B2 | 2243100, 2770297, 1944309, 12832414
steroid Delta-isomerase (pregn-5-ene-3,20-dione) | pregn-5-ene-3,20-dione => progesterone | cytosol | 5.3.3.1 | HSD3B1 or HSD3B2 | 2243100, 2770297, 1944309, 12832414
cytochrome P450 (progesterone to 17alpha-hydroxyprogesterone) | H+ + NADPH + O2 + progesterone => 17alpha-hydroxyprogesterone + H2O + NADP+ | cytosol | 1.14.14.19 | CYP17A1 | 10406467
cytochrome P450 (17alpha-hydroxyprogesterone to 4-androstene-3,17-dione) | 17alpha-hydroxyprogesterone + NADPH + O2 => 4-androstene-3,17-dione + acetate + H2O + NADP+ | cytosol | 1.14.14.32 | CYP17A1 | 7578007, 10049998
cytochrome P450 (17alpha-hydroxyprogesterone to 11-deoxycortisol) | 17alpha-hydroxyprogesterone + H+ + NADPH + O2 => 11-deoxycortisol + H2O + NADP+ | cytosol | 1.14.14.16 | CYP21A2 | 3487786, 3038528
cytochrome P450 (17alpha-hydroxyprogesterone to 4-androstene-3,17-dione) | 17alpha-hydroxyprogesterone + NADPH + O2 => 4-androstene-3,17-dione + acetate + H2O + NADP+ | endoplasmic reticulum | 1.14.14.32 | CYP17A1 | 7578007, 10049998
steroid,reduced ferredoxin:oxygen oxidoreductase (11-hydroxylating) | 11-deoxycortisol + H+ + NADPH + O2 => cortisol + H2O + NADP+ | mitochondria | 1.14.15.4 | CYP11B1 or CYP11B2 | 2592361, 1741400, 9536209
steroid 11beta-monooxygenase (cortisol) | cortisol + H+ + 2 NADPH + O2 => 11beta-hydroxyandrost-4-ene-3,17-dione + acetate + 2 H2O + 2 NADP+ | mitochondria | 1.14.15.4, 1.14.99.- | CYP17A1 or CYP11B1 or CYP11B2 | 10049998
Cortisol:NADP+ 11-oxidoreductase | cortisol + NADP+ => cortisone + H+ + NADPH | cytosol | 1.1.1.146 | HSD11B1 | 1885595
steroid 17,20-lyase (cortisol) | cortisol + H+ + 2 NADPH + O2 => 11beta-hydroxyandrost-4-ene-3,17-dione + acetate + 2 H2O + 2 NADP+ | cytosol | 1.14.14.- | CYP17A1 or CYP11B1 or CYP11B2 or BCO2 | 10049998
steroid 11beta-monooxygenase (cortisol) | cortisol + H+ + 2 NADPH + O2 => 11beta-hydroxyandrost-4-ene-3,17-dione + acetate + 2 H2O + 2 NADP+ | endoplasmic reticulum | 1.14.15.4, 1.14.99.- | CYP17A1 or CYP11B1 or CYP11B2 | 10049998